Curated chemical-gene interactions, Comparative Toxicogenomics Database
Organism: Rattus norvegicus

The compound results in increased expression of protein:
- Gclc, Gclm, Gsr, Hmox1, Nfe2l2, Nqo1 (PMID 22746536)

The compound results in increased expression of mRNA:
- Gclc, Gclm, Hmox1, Nqo1 (PMID 22746536)

Effects on cell and tissue processes:
- the compound results in increased glutathione biosynthetic process, in Mesencephalon, Dopaminergic Neurons, Cell Line (PMID 22746536)

Compound: 2-cyano-3,12-dioxooleana-1,9(11)-dien-28-oic acid ethyl amide (MeSH C518860)
